Hypophosphatasia
Source: PathBank, through Pathway Commons. Organism: Homo sapiens.
These relations were computed from reaction records, so a cited paper may support only one of the underlying steps.

Relations between its molecules:
- ALPL catalyses a step that precedes the step catalysed by PNPO.
- AOX1 catalyses a step that precedes the step catalysed by PNPO [PMID 6380540, 11306106, 15182361].
- PDXK catalyses a step that precedes the step catalysed by PNPO [PMID 6380540, 10987144, 12824491, 15182361, 15249053].
- PDXP catalyses a step that precedes the step catalysed by AOX1 [PMID 6380540, 14522954]; PNPO.
- PNPO catalyses a step that precedes the step catalysed by ALPL [PMID 2198022, 3042787, 4052378, 4084320, 6952783, 10214945]; AOX1, PDXK; PDXP [PMID 6380540, 8132548, 12824491, 14522954, 15182361].
- hydrogen peroxide is consumed under control of PNPO [PMID 6380540, 15182361].
- pyridoxamine is consumed under control of PDXK [PMID 10987144, 15249053]; PNPO.
- pyridoxal is consumed under control of ALPL, PNPO; AOX1 [PMID 6380540, 22279051]; PDXK [PMID 10987144, 15249053].
- pyridoxamine 5'-phosphate is consumed under control of ALPL, PDXP; PNPO [PMID 15182361].
- pyridoxal 5'-phosphate is consumed under control of PDXP, PNPO.
- phosphoric acid is consumed under control of ALPL, PDXK.
- pyridoxine 5'-phosphate is consumed under control of PDXK, PDXP.
- 2-Methyl-3-hydroxy-5-formylpyridine-4-carboxylate is used to produce 5-hydroxy-6-methylpyridine-3,4-dicarboxylic acid.
- hydrogen peroxide is used to produce pyridoxine [PMID 6088736, 9601034]; pyridoxine 5'-phosphate.
- pyridoxamine is used to produce ammonia, hydrogen peroxide, pyridoxal; pyridoxamine 5'-phosphate [PMID 10987144, 15249053].
- Each of glycolaldehyde, pyridoxine 5'-phosphate is used to produce pyridoxine.
- pyridoxal is used to produce hydrogen peroxide [PMID 6380540, 22279051]; pyridoxine [PMID 6088736, 9601034]; 4-pyridoxic acid [PMID 22279051]; pyridoxal 5'-phosphate.
- 4-pyridoxic acid is used to produce 2-Methyl-3-hydroxy-5-formylpyridine-4-carboxylate.
- pyridoxamine 5'-phosphate is used to produce ammonia, pyridoxal 5'-phosphate, pyridoxamine; hydrogen peroxide [PMID 15182361].
- pyridoxal 5'-phosphate is used to produce pyridoxal, pyridoxine 5'-phosphate.
- phosphoric acid is used to produce pyridoxal 5'-phosphate, pyridoxamine 5'-phosphate.
- ALPL controls production of pyridoxal 5'-phosphate, pyridoxamine.
- AOX1 controls production of hydrogen peroxide [PMID 43154, 6380540, 11050152, 11306106, 14709625, 22279051]; 4-pyridoxic acid [PMID 22279051].
- PDXK controls production of pyridoxine; pyridoxamine 5'-phosphate [PMID 10987144, 15249053]; pyridoxal 5'-phosphate [PMID 18346762].
- PDXP controls production of pyridoxamine; pyridoxine [PMID 6380540, 14522954]; pyridoxal [PMID 6380540, 8132548, 14522954].
- PNPO controls production of ammonia, pyridoxal, pyridoxal 5'-phosphate, pyridoxine, pyridoxine 5'-phosphate; hydrogen peroxide [PMID 6380540, 12824491, 15182361].
- hydrogen peroxide reacts with pyridoxal [PMID 6088736, 9601034]; pyridoxal 5'-phosphate.
- Each of pyridoxamine, pyridoxal reacts with phosphoric acid.

Genes (5): ALPL, AOX1, PDXK, PDXP, PNPO
Small molecules (13): 2-Methyl-3-hydroxy-5-formylpyridine-4-carboxylate; 4-pyridoxic acid; 5-hydroxy-6-methylpyridine-3,4-dicarboxylic acid; ammonia; glycolaldehyde; hydrogen peroxide; phosphoric acid; pyridoxal; pyridoxal 5'-phosphate; pyridoxamine; pyridoxamine 5'-phosphate; pyridoxine; pyridoxine 5'-phosphate